RHEA:39359: (13Z,16Z,19Z,22Z)-3-oxooctacosatetraenoyl-CoA + NADPH + H(+) = (3R)-hydroxy-(13Z,16Z,19Z,22Z)-octacosatetraenoyl-CoA + NADP(+)

Left side:
- (13Z,16Z,19Z,22Z)-3-oxooctacosatetraenoyl-CoA [(13Z,16Z,19Z,22Z)-3-oxooctacosatetraenoyl-CoA(4−)]: CHEBI:74283; formula C49H76N7O18P3S, charge -4; SMILES CCCCC/C=C\C/C=C\C/C=C\C/C=C\CCCCCCCCCC(=O)CC(=O)SCCNC(=O)CCNC(=O)[C@H](O)C(C)(C)COP(=O)([O-])OP(=O)([O-])OC[C@H]1O[C@@H](n2cnc3c(N)ncnc32)[C@H](O)[C@@H]1OP(=O)([O-])[O-]
- NADPH [NADPH(4−)]: CHEBI:57783; formula C21H26N7O17P3, charge -4; SMILES NC(=O)C1=CN([C@@H]2O[C@H](COP(=O)([O-])OP(=O)([O-])OC[C@H]3O[C@@H](n4cnc5c(N)ncnc54)[C@H](OP(=O)([O-])[O-])[C@@H]3O)[C@@H](O)[C@H]2O)C=CC1
- H(+) [hydron]: CHEBI:15378; formula H, charge 1; SMILES [H+]
Right side:
- (3R)-hydroxy-(13Z,16Z,19Z,22Z)-octacosatetraenoyl-CoA [(3R,13Z,16Z,19Z,22Z)-3-hydroxyoctacosatetraenoyl-CoA(4−)]: CHEBI:76422; formula C49H78N7O18P3S, charge -4; SMILES CCCCC/C=C\C/C=C\C/C=C\C/C=C\CCCCCCCCC[C@@H](O)CC(=O)SCCNC(=O)CCNC(=O)[C@H](O)C(C)(C)COP(=O)([O-])OP(=O)([O-])OC[C@H]1O[C@@H](n2cnc3c(N)ncnc32)[C@H](O)[C@@H]1OP(=O)([O-])[O-]
- NADP(+) [NADP(3−)]: CHEBI:58349; formula C21H25N7O17P3, charge -3; SMILES NC(=O)c1ccc[n+]([C@@H]2O[C@H](COP(=O)([O-])OP(=O)([O-])OC[C@H]3O[C@@H](n4cnc5c(N)ncnc54)[C@H](OP(=O)([O-])[O-])[C@@H]3O)[C@@H](O)[C@H]2O)c1
Reaction SMILES (left to right): CCCCC/C=C\C/C=C\C/C=C\C/C=C\CCCCCCCCCC(=O)CC(=O)SCCNC(=O)CCNC(=O)[C@H](O)C(C)(C)COP(=O)([O-])OP(=O)([O-])OC[C@H]1O[C@@H](N2C=NC3=C2N=CN=C3N)[C@H](O)[C@@H]1OP(=O)([O-])[O-].NC(=O)C1=CN([C@@H]2O[C@H](COP(=O)([O-])OP(=O)([O-])OC[C@H]3O[C@@H](N4C=NC5=C4N=CN=C5N)[C@H](OP(=O)([O-])[O-])[C@@H]3O)[C@@H](O)[C@H]2O)C=CC1.[H+]>>CCCCC/C=C\C/C=C\C/C=C\C/C=C\CCCCCCCCC[C@@H](O)CC(=O)SCCNC(=O)CCNC(=O)[C@H](O)C(C)(C)COP(=O)([O-])OP(=O)([O-])OC[C@H]1O[C@@H](N2C=NC3=C2N=CN=C3N)[C@H](O)[C@@H]1OP(=O)([O-])[O-].NC(=O)C1=CC=C[N+]([C@@H]2O[C@H](COP(=O)([O-])OP(=O)([O-])OC[C@H]3O[C@@H](N4C=NC5=C4N=CN=C5N)[C@H](OP(=O)([O-])[O-])[C@@H]3O)[C@@H](O)[C@H]2O)=C1
Status: approved, chemically balanced.
Gene Ontology function: GO:0018454 acetoacetyl-CoA reductase activity
Specific form of: a very-long-chain (3R)-3-hydroxyacyl-CoA + NADP(+) = a very-long-chain 3-oxoacyl-CoA + NADPH + H(+) (RHEA:48680)

Literature: PMID:12482854
